MNXR152854: Aconitase mitochondrial

Reaction: (2S,3R)-3-hydroxybutane-1,2,3-tricarboxylate = 2-methylcitrate
Mass and charge balanced.
Compounds:
- (2S,3R)-3-hydroxybutane-1,2,3-tricarboxylate (MNXM1104204; chebi:57429), C7H7O7, charge -3, SMILES C[C@](O)(C(=O)[O-])[C@H](CC(=O)[O-])C(=O)[O-]
- 2-methylcitrate (MNXM741276; chebi:15598), C7H7O7, charge -3, SMILES CC(C(=O)[O-])C(O)(CC(=O)[O-])C(=O)[O-]

The same reaction in each source database:
- BiGG ACONT3m (Aconitase mitochondrial): Methylisocitrate = 2-Methylcitrate
- BiGG MCA (Methyl cis aconitase): Methylisocitrate = 2-Methylcitrate
